OptFlux repository model iAC560: *Transport, Mitochondrial
Organism: Leishmania major strain Friedlin
133 reactions and 3 genes.

- 1 2 Diacylglycerol L major [cytosol] <-> 1 2 Diacylglycerol L major [mitochondria]. 12dgr LM transport, no gene assigned.
- 1 Acyl sn glycerol 3 phosphate L major [cytosol] <-> 1 Acyl sn glycerol 3 phosphate L major [mitochondria]. 1ag3p LM transport, no gene assigned.
- 2 6 Dimethyl 5 methylene 3 oxo heptanoyl CoA [cytosol] <-> 2 6 Dimethyl 5 methylene 3 oxo heptanoyl CoA [mitochondria]. 26d5mcoa transport, no gene assigned.
- 2 Hexaprenyl 3 methyl 6 methoxy 1 4 benzoquinone [cytosol] <-> 2 Hexaprenyl 3 methyl 6 methoxy 1 4 benzoquinone [mitochondria]. 2H3M transport, no gene assigned.
- 2 Hexaprenyl 3 methyl 5 hydroxy 6 methoxy 1 4 benzoquinone [cytosol] <-> 2 Hexaprenyl 3 methyl 5 hydroxy 6 methoxy 1 4 benzoquinone [mitochondria]. 2H5H transport, no gene assigned.
- 2 Oxoadipate [cytosol] <-> 2 Oxoadipate [mitochondria]. 2oxoadp transport, no gene assigned.
- 3 4 Hydroxyphenyl pyruvate [cytosol] + H [cytosol] <-> 3 4 Hydroxyphenyl pyruvate [mitochondria] + H [mitochondria]. 3-(4-hydroxyphenyl)pyruvate mitochondrial transport via proton symport, no gene assigned.
- 3 Carboxy 4 methyl 2 oxopentanoate [cytosol] <-> 3 Carboxy 4 methyl 2 oxopentanoate [mitochondria]. 3-Carboxy-4-methyl-2-oxopentanoate transport, diffusion, mitochondrial, no gene assigned.
- R 3 Hydroxybutanoyl CoA [cytosol] <-> R 3 Hydroxybutanoyl CoA [mitochondria]. 3hbacoa transport, no gene assigned.
- 3 Isopropylbut 3 enoyl CoA [cytosol] <-> 3 Isopropylbut 3 enoyl CoA [mitochondria]. 3iso3coa transport, no gene assigned.
- 3 Methylglutaconyl CoA [cytosol] <-> 3 Methylglutaconyl CoA [mitochondria]. 3mgcoa transport, no gene assigned.
- 3 Oxopimeloyl CoA [cytosol] <-> 3 Oxopimeloyl CoA [mitochondria]. 3opmcoa transport, no gene assigned.
- 4 Hydroxy 2 ketopimelate [cytosol] <-> 4 Hydroxy 2 ketopimelate [mitochondria]. 4h2kpm transport, no gene assigned.
- 4 Hydroxyphenylacetyl CoA [cytosol] <-> 4 Hydroxyphenylacetyl CoA [mitochondria]. 4hphaccoa transport, no gene assigned.
- 5 Carboxy 2 pentenoyl CoA [mitochondria] <-> 5 Carboxy 2 pentenoyl CoA [cytosol]. 5c2pcoa transport, no gene assigned.
- 5 Formyltetrahydrofolate [cytosol] <-> 5 Formyltetrahydrofolate [mitochondria]. 5fothf transport, no gene assigned.
- Acetoacetate [mitochondria] <-> Acetoacetate [cytosol]. acetoacetate transport, no gene assigned.
- Acetaldehyde [cytosol] <-> Acetaldehyde [mitochondria]. acald transport, no gene assigned.
- acyl carrier protein [cytosol] <-> acyl carrier protein [mitochondria]. ACP exchange, no gene assigned.
- Acrylyl coa [cytosol] <-> Acrylyl coa [mitochondria]. acrcoa transport, no gene assigned.
- Acetyltropine [cytosol] <-> Acetyltropine [mitochondria]. acyltrop transport, no gene assigned.
- S Adenosyl L homocysteine [cytosol] <-> S Adenosyl L homocysteine [mitochondria]. S-adenosyl-L-homocysteine reversible transport, mitochondrial, no gene assigned.
- L Alanine [cytosol] <-> L Alanine [mitochondria]. alaine transport, no gene assigned.
- alpha Linoyl CoA n C1839 12 15CoA [cytosol] <-> alpha Linoyl CoA n C1839 12 15CoA [mitochondria]. alincoa transport, no gene assigned.
- S Aminomethyldihydrolipoylprotein [cytosol] <-> S Aminomethyldihydrolipoylprotein [mitochondria]. alpro transport, no gene assigned.
- S Adenosyl L methionine [cytosol] <-> S Adenosyl L methionine [mitochondria]. S-Adenosyl-L-methionine reversible transport, mitochondrial, no gene assigned.
- L Ascorbate [cytosol] <-> L Ascorbate [mitochondria]. ascb transport, no gene assigned.
- L Aspartate [cytosol] <-> L Aspartate [mitochondria]. L-aspartate transport mitochondrial, no gene assigned.
- Butanoyl CoA [cytosol] <-> Butanoyl CoA [mitochondria]. btcoa transport, no gene assigned.
- cis 2 Methyl 5 isopropylhexa 2 5 dienoyl CoA [cytosol] <-> cis 2 Methyl 5 isopropylhexa 2 5 dienoyl CoA [mitochondria]. c2m26dcoa transport, no gene assigned.
- CDPcholine [cytosol] <-> CDPcholine [mitochondria]. cdpchol transport, no gene assigned.
- Citrate [cytosol] + L Malate [mitochondria] <-> L Malate [cytosol] + Citrate [mitochondria]. citrate transport, mitochondrial, no gene assigned.
- Cardiolipin L major [cytosol] <-> Cardiolipin L major [mitochondria]. clpn LM transport, no gene assigned.
- CMP [cytosol] <-> CMP [mitochondria]. CMP transport, diffusion, mitochondrial, no gene assigned.
- CO2 [cytosol] <-> CO2 [mitochondria]. CO2 transport (diffusion), mitochondrial, no gene assigned.
- CoA [cytosol] <-> CoA [mitochondria]. CoA transporter, no gene assigned.
- CTP [cytosol] <-> CTP [mitochondria]. ctp transport, no gene assigned.
- Dehydroascorbate [cytosol] <-> Dehydroascorbate [mitochondria]. dhdascb transport, no gene assigned.
- Dihydrolipolprotein [cytosol] <-> Dihydrolipolprotein [mitochondria]. dhlpro transport, no gene assigned.
- dTMP [cytosol] <-> dTMP [mitochondria]. dtmp transport, no gene assigned.
- dUMP [cytosol] <-> dUMP [mitochondria]. dUMP mitochondrial, no gene assigned.
- Deoxyuridine [cytosol] <-> Deoxyuridine [mitochondria]. duri transport, no gene assigned.
- dUTP [cytosol] <-> dUTP [mitochondria]. dutp transport, no gene assigned.
- Ethanolamine phosphate [cytosol] <-> Ethanolamine phosphate [mitochondria]. ethap transport, no gene assigned.
- Myristoyl ACP n C140ACP [mitochondria] -> Myristoyl ACP n C140ACP [cytosol]. fatty-acyl-ACP mitochondrial transport, no gene assigned.
- Palmitoyl ACP n C160ACP [mitochondria] -> Palmitoyl ACP n C160ACP [cytosol]. fatty-acyl-ACP mitochondrial transport, no gene assigned.
- Octadecanoyl ACP n C180ACP [mitochondria] -> Octadecanoyl ACP n C180ACP [cytosol]. fatty-acyl-ACP mitochondrial transport, no gene assigned.
- Octadecenoyl ACP n C181ACP [mitochondria] -> Octadecenoyl ACP n C181ACP [cytosol]. fatty-acyl-ACP mitochondrial transport, no gene assigned.
- Octadecynoyl ACP n C182ACP [mitochondria] -> Octadecynoyl ACP n C182ACP [cytosol]. fatty-acyl-ACP mitochondrial transport, no gene assigned.
- alpha linoyl ACP [mitochondria] <-> alpha linoyl ACP [cytosol]. fatty-acyl-ACP mitochondrial transport, no gene assigned.
- gamma linoyl ACP [mitochondria] <-> gamma linoyl ACP [cytosol]. fatty-acyl-ACP mitochondrial transport, no gene assigned.
- Farnesyl diphosphate [cytosol] <-> Farnesyl diphosphate [mitochondria]. Farnesyl diphosphate transport mitochondria, no gene assigned.
- GDP [cytosol] <-> GDP [mitochondria]. gdp transport, no gene assigned.
- D Glucarate [cytosol] <-> D Glucarate [mitochondria]. glcr transport, no gene assigned.
- D Glucurone [cytosol] <-> D Glucurone [mitochondria]. glcurn transport, no gene assigned.
- gamma Linoyl CoA n C1836 9 12CoA [cytosol] <-> gamma Linoyl CoA n C1836 9 12CoA [mitochondria]. glincoa transport, no gene assigned.
- L Glutaminyl tRNA Gln [cytosol] <-> L Glutaminyl tRNA Gln [mitochondria]. glntrna transport, no gene assigned.
- L Glutamine [cytosol] <-> L Glutamine [mitochondria]. GLN nuclear transport, no gene assigned.
- L Glutamate [cytosol] <-> L Glutamate [mitochondria]. Glutamate Transport, no gene assigned.
- Glutaryl CoA [cytosol] <-> Glutaryl CoA [mitochondria]. glutcoa transport, no gene assigned.
- L Glutamyl tRNA Glu [cytosol] <-> L Glutamyl tRNA Glu [mitochondria]. glutrna transport, no gene assigned.
- D Glyceraldehyde [mitochondria] <-> D Glyceraldehyde [cytosol]. Glyceraldehyde facilitated diffusion, no gene assigned.
- sn Glycerol 3 phosphate [cytosol] -> sn Glycerol 3 phosphate [mitochondria]. glycerol-3-phosphate transport, mitochondrial, no gene assigned.
- R Glycerate [cytosol] <-> R Glycerate [mitochondria]. glyc-R transport, no gene assigned.
- Glycine [cytosol] <-> Glycine [mitochondria]. Glycine transport, no gene assigned.
- Oxidized glutathione [cytosol] <-> Oxidized glutathione [mitochondria]. gthox transport, no gene assigned.
- GTP [cytosol] <-> GTP [mitochondria]. gtp transport, no gene assigned.
- H2O [cytosol] <-> H2O [mitochondria]. H2O transport, mitochondrial, no gene assigned.
- 5 Hydroxyindoleacetate [cytosol] <-> 5 Hydroxyindoleacetate [mitochondria]. hindoac transport, no gene assigned.
- 5 Hydroxyindoleacetaldehyde [cytosol] <-> 5 Hydroxyindoleacetaldehyde [mitochondria]. hindoald transport, no gene assigned.
- Hydroxymethylglutaryl CoA [cytosol] <-> Hydroxymethylglutaryl CoA [mitochondria]. Hydroxymethylglutaryl-CoA reversible mitochondrial transport, no gene assigned.
- p Hydroxyphenylacetylglycine [cytosol] <-> p Hydroxyphenylacetylglycine [mitochondria]. hphacgly transport, no gene assigned.
- 3 Hydroxyisovaleryl CoA [cytosol] <-> 3 Hydroxyisovaleryl CoA [mitochondria]. hydcoa transport, no gene assigned.
- Indole 3 acetaldehyde [cytosol] <-> Indole 3 acetaldehyde [mitochondria]. indole-3-acetaldehyde mitochondrial transport via diffusion, no gene assigned.
- L Isoleucine [cytosol] <-> L Isoleucine [mitochondria]. Isoleucine Transport, no gene assigned.
- Imidazole 4 acetaldehyde [cytosol] <-> Imidazole 4 acetaldehyde [mitochondria]. imzacd transport, no gene assigned.
- Imidazole 4 acetate [cytosol] <-> Imidazole 4 acetate [mitochondria]. imzac transport, no gene assigned.
- Indole 3 acetate [cytosol] <-> Indole 3 acetate [mitochondria]. indole-3-acetate mitochondrial transport via diffusion, no gene assigned.
- Inosine [cytosol] <-> Inosine [mitochondria]. Inosine reversible transport mitochondria, no gene assigned.
- Linoleoyl CoA n C1829 12CoA [cytosol] <-> Linoleoyl CoA n C1829 12CoA [mitochondria]. lincoa transport, no gene assigned.
- L Leucine [cytosol] <-> L Leucine [mitochondria]. Leucine Transport, no gene assigned.
- Malonyl CoA [cytosol] <-> Malonyl CoA [mitochondria]. malcoa transport, no gene assigned.
- 5 10 Methenyltetrahydrofolate [cytosol] <-> 5 10 Methenyltetrahydrofolate [mitochondria]. methf transport, no gene assigned.
- L Methionyl tRNA Met [cytosol] <-> L Methionyl tRNA Met [mitochondria]. mettrna transport, no gene assigned.
- L Methionine [mitochondria] <-> L Methionine [cytosol]. methionine mitochondrial transport, no gene assigned.
- R Mevalonate [cytosol] <-> R Mevalonate [mitochondria]. mev-R transport, no gene assigned.
- 5 10 Methylenetetrahydrofolate [cytosol] <-> 5 10 Methylenetetrahydrofolate [mitochondria]. 5,10-Methylenetetrahydrofolate transport, diffusion, mitochondrial, no gene assigned.
- Methylglyoxal [cytosol] <-> Methylglyoxal [mitochondria]. mthgxl transport, no gene assigned.
- Ammonium [cytosol] <-> Ammonium [mitochondria]. NH3 mitochondrial transport, no gene assigned.
- O2 [cytosol] <-> O2 [mitochondria]. O2 transport (diffusion), no gene assigned.
- H [cytosol] + Oxaloacetate [cytosol] <-> H [mitochondria] + Oxaloacetate [mitochondria]. oxaloacetate transport, mitochondrial, no gene assigned.
- octadecenoate n C181 [mitochondria] <-> octadecenoate n C181 [cytosol]. Octadecenoate (n-C18:1) transport in via uniport, no gene assigned.
- Oleoyl CoA n C1819CoA [cytosol] <-> Oleoyl CoA n C1819CoA [mitochondria]. olcoa transport, no gene assigned.
- 3 Oxoadipyl CoA [cytosol] <-> 3 Oxoadipyl CoA [mitochondria]. oxadpcoa transport, no gene assigned.
- L Phenylalanine [cytosol] <-> L Phenylalanine [mitochondria]. Phenylalanine Transport, no gene assigned.
- phosphatidate [cytosol] <-> phosphatidate [mitochondria]. pa LM transport, no gene assigned.
- Phosphatidylcholine L major [cytosol] <-> Phosphatidylcholine L major [mitochondria]. pc LM transport, no gene assigned.
- Perillyl aldehyde [cytosol] <-> Perillyl aldehyde [mitochondria]. perllald transport, no gene assigned.
- Perillic acid [cytosol] <-> Perillic acid [mitochondria]. perlla transport, no gene assigned.
- phosphatidylethanolamine [cytosol] <-> phosphatidylethanolamine [mitochondria]. pe LM transport, no gene assigned.
- Phosphatidylglycerophosphate L major [cytosol] <-> Phosphatidylglycerophosphate L major [mitochondria]. pglyp LM transport, no gene assigned.
- phosphatidylglycerol L major [cytosol] <-> phosphatidylglycerol L major [mitochondria]. pg LM transport, no gene assigned.
- Phenylacetyl CoA [cytosol] <-> Phenylacetyl CoA [mitochondria]. phaccoa transport, no gene assigned.
- Phenylacetylglycine [cytosol] <-> Phenylacetylglycine [mitochondria]. phacgly transport, no gene assigned.
- Protoheme [cytosol] <-> Protoheme [mitochondria]. pheme transport, no gene assigned.
- Phenylpyruvate [cytosol] <-> Phenylpyruvate [mitochondria]. phpyr transport, no gene assigned.
- H [cytosol] + Phosphate [cytosol] <-> H [mitochondria] + Phosphate [mitochondria]. phosphate transporter, mitochondrial, encoded by LmjF05.0290 or LmjF35.4420 or LmjF35.4430.
- Palmitoyl CoA n C160CoA [cytosol] <-> Palmitoyl CoA n C160CoA [mitochondria]. PMTCOA transport, no gene assigned.
- Propionate [cytosol] <-> Propionate [mitochondria]. ppa transport, no gene assigned.
- Diphosphate [cytosol] <-> Diphosphate [mitochondria]. PPI nuclear transport, no gene assigned.
- L Proline [cytosol] <-> L Proline [mitochondria]. L-proline transport, diffusion, mitochondrial, no gene assigned.
- Pseudoacetyltropine [cytosol] <-> Pseudoacetyltropine [mitochondria]. psactrop transport, no gene assigned.
- Pseudotropine [cytosol] <-> Pseudotropine [mitochondria]. pseutrop transport, no gene assigned.
- phosphatidylserine L major [cytosol] <-> phosphatidylserine L major [mitochondria]. ps LM transport, no gene assigned.
- H [cytosol] + Pyruvate [cytosol] <-> H [mitochondria] + Pyruvate [mitochondria]. pyruvate transport, mitochondrial, no gene assigned.
- Ubiquinol [cytosol] <-> Ubiquinol [mitochondria]. qh2 transport, no gene assigned.
- L Serine [cytosol] <-> L Serine [mitochondria]. Serine transport, no gene assigned.
- Stearyl CoA n C180CoA [cytosol] <-> Stearyl CoA n C180CoA [mitochondria]. strcoa transport, no gene assigned.
- H [cytosol] + Succinate [cytosol] <-> H [mitochondria] + Succinate [mitochondria]. succinate transport, tricarboxylate carrier mitochondrial, no gene assigned.
- Succinyl CoA [cytosol] <-> Succinyl CoA [mitochondria]. succoa transport, no gene assigned.
- trans 2 Methyl 5 isopropylhexa 2 5 dienoyl CoA [cytosol] <-> trans 2 Methyl 5 isopropylhexa 2 5 dienoyl CoA [mitochondria]. t2m26dcoa transport, no gene assigned.
- Tetradecanoyl CoA n C140CoA [cytosol] <-> Tetradecanoyl CoA n C140CoA [mitochondria]. tdcoa transport, no gene assigned.
- 5 6 7 8 Tetrahydrofolate [cytosol] <-> 5 6 7 8 Tetrahydrofolate [mitochondria]. 5,6,7,8-Tetrahydrofolate transport, diffusion, mitochondrial, no gene assigned.
- Thymidine [cytosol] <-> Thymidine [mitochondria]. thymd transport, no gene assigned.
- tRNA Gln HOX [cytosol] <-> tRNA Gln HOX [mitochondria]. trnagln transport, no gene assigned.
- tRNA Glu HOX [cytosol] <-> tRNA Glu HOX [mitochondria]. trnaglu transport, no gene assigned.
- tRNA Met HOX [cytosol] <-> tRNA Met HOX [mitochondria]. trnamet transport, no gene assigned.
- Tropine [cytosol] <-> Tropine [mitochondria]. trop transport, no gene assigned.
- H [cytosol] + L Tyrosine [cytosol] <-> H [mitochondria] + L Tyrosine [mitochondria]. tyrosine mitochondrial transport via proton symport, no gene assigned.
- Ubiquinone [cytosol] <-> Ubiquinone [mitochondria]. ubq transport, no gene assigned.
- L Valine [cytosol] <-> L Valine [mitochondria]. Valine Transport, no gene assigned.
- Acetyl CoA [cytosol] <-> Acetyl CoA [mitochondria]. accoa transport, mitochondrial, no gene assigned.
- Heme A [cytosol] <-> Heme A [mitochondria]. HemeA transport, no gene assigned.

Genes: LmjF05.0290, LmjF35.4420, LmjF35.4430